Drug: Anecortave acetate (JAN/USAN)
KEGG drug D01733

[Properties]
- Formula: C23H30O5
- Exact mass: 386.2093
- Mol weight: 386.48

[Efficacy]
- Angiogenesis inhibitor

[Classification]
- Anatomical Therapeutic Chemical (ATC) classification > S SENSORY ORGANS > S01 OPHTHALMOLOGICALS > S01L OCULAR VASCULAR DISORDER AGENTS > S01LA Antineovascularisation agents > S01LA02 Anecortave

[Comment]
- corticosteroid
- Treatment of diseases involving neovascularization of the eye (angiostatic steroid)
- ATC code: S01LA02

[Cross-references]
- CAS: 7753-60-8
- PubChem: 7848796
- LigandBox: D01733
- NIKKAJI: J195.929H
